Organism: Anoxybacillus flavithermus WK1
Source: RegPrecise 3
Regulator type: Transcription factor
Regulation mode: repressor
Size: 9 genes in 2 operons
Method: comparative genomics reconstruction; positions are relative to the first gene's start codon

Regulated operons:
- hisZ-hisG-hisD-hisB-hisH-hisA-hisF-hisIE. Sites: AACTTTACTTTGCTAATATA at -55 (score 4.9); TATATTAGCGAACTAAAGTA at -39 (score 5.6). Genes: hisZ (Aflv_2537): ATP phosphoribosyltransferase regulatory subunit (EC 2.4.2.17); hisG (Aflv_2536): ATP phosphoribosyltransferase catalytic subunit (EC 2.4.2.17); hisD (Aflv_2535): Histidinol dehydrogenase (EC 1.1.1.23); hisB (Aflv_2534): Imidazoleglycerol-phosphate dehydratase (EC 4.2.1.19); hisH (Aflv_2533): Imidazole glycerol phosphate synthase amidotransferase subunit (EC 2.4.2.-); hisA (Aflv_2532): Phosphoribosylformimino-5-aminoimidazole carboxamide ribotide isomerase (EC 5.3.1.16); hisF (Aflv_2531): Imidazole glycerol phosphate synthase cyclase subunit (EC 4.1.3.-); hisIE (Aflv_2530): Phosphoribosyl-AMP cyclohydrolase (EC 3.5.4.19) / Phosphoribosyl-ATP pyrophosphatase (EC 3.6.1.31).
- yuiF. Site: CAATTTATCAAACTAAAGTG at -34 (score 5.2). Genes: yuiF (Aflv_1385): Histidine permease.

Regulon: HisR regulon
Biological process: Histidine biosynthesis
Effector: Histidine
Regulator family: TrpR
Regulator locus tag: Aflv_0244
Regulog: HisR - Bacillales
